Causal activity model. Organism: Mus musculus.

1. activity of Prickle1 [mutant phenotype: PMID 28837644]
   occurs in: spiral ganglion neuron [PMID 28837644]
   part of: neuron projection extension [PMID 28837644]
2. activity of Prickle1 [direct assay: PMID 28837644]
   occurs in: auditory hair cell [PMID 28837644]

Gene products: Prickle1

Model: Prickle1 mouse PMID:28837644